Target: TMEM243
Organism: Homo sapiens
Identifier: Q9BU79
Protein name: Transmembrane protein 243

Regulation collected from pathway and interaction resources:
- FOXP3 (Forkhead box protein P3) regulates transcription of TMEM243 [HTRIdb; PMID 20554955]

Intercellular roles and location: transmembrane